Reaction: alpha-D-glucose = alpha-D-glucose 6-phosphate
Not balanced or not checked.
Compounds:
- alpha-D-glucose (MNXM1105027; chebi:17925), C6H12O6, charge 0, SMILES OC[C@H]1O[C@H](O)[C@H](O)[C@@H](O)[C@@H]1O
- alpha-D-glucose 6-phosphate (MNXM1105855; chebi:58225), C6H11O9P, charge -2, SMILES O=P([O-])([O-])OC[C@H]1O[C@H](O)[C@H](O)[C@@H](O)[C@@H]1O

The same reaction in each source database:
- ModelSEED: alpha-D-Glucose = alpha-D-Glucose 6-phosphate

Names: Polyphosphate:D-glucose 6-phosphotransferase; R02189; polyphosphate--glucose phosphotransferase
EC numbers: 2.7.1.63 (polyphosphate--glucose phosphotransferase)
Source identifiers: ModelSEED rxn15314
MetaNetX MNXR173286
